SynGO synapse annotation of Gabra1
GO-CAM causal activity model. Organism: Rattus norvegicus.
Rationale: Functional characterisation in HEK cells of overexpressed GABAAR alpha 1 and 3 subunints. rule: NAS_MFCC-BP rationale: Protein has ligand-gated ion channel receptor activity and is localized in the presynaptic membrane (shown with high-resolution technique). The inference to term ligand-gated ion channel activity involved in regulation of presynaptic membrane potential (GO:0099507) is trivial and non-controversial. Pinf_CC: [P62813] SyNGO ID 1301 (PMID:8613776, EM). Experimental description: Heterologous expression of recombinant GABAA receptors. Rat
Gene products: Gabra1

Annotated activities:
1. ligand-gated monoatomic ion channel activity involved in regulation of presynaptic membrane potential, enabled by Gabra1 [author statement without traceable support, cell-based assay, over expression analysis, patch-clamp recording: PMID 22539847]